Computational Drug Repurposing for Alzheimer’s Disease Using Risk Genes From GWAS and Single-Cell RNA Sequencing Studies
Computational Drug Repurposing for Alzheimer’s Disease Using Risk Genes From GWAS and Single-Cell RNA Sequencing Studies. Yun Xu, et al. Front Pharmacol. 2021;12:617537. PMC8277916, F4

The inferred mechanism of ginkgolide A in AD pathology. The drug acts through the inhibition of NMDA receptor, JNK signaling and the activation of PI3K-AKT pathway. Inhibition of NMDA receptor prevents excessive amounts of glutamate that are associated with synaptic dysfunction and tau phosphorylation. Inhibition of JNK pathway decreases the production of proinflammatory cytokines involved in neuroinflammation. Activation of PI3K-AKT pathway strengthens the inhibition of GSK3β and further prevents the hyperphosphorylation of tau proteins. The solid dash lines show the interactions of protein kinases and signaling cascades. The long-dashed lines show the pharmacological action of the drug.

Candidate Homo sapiens genes, from OCR of the figure and alias matching: IL6, IL1B, GSK3B
